Multiple cellular functions of the oncoprotein Golgi phosphoprotein 3
The multiple cellular functions of the oncoprotein Golgi phosphoprotein 3. Stefano Sechi, et al. Oncotarget. 2015 Feb;6(6):3493-3506. PMC4414131, F2

GOLPH3, by binding to PI(4)P-enriched Golgi membranes and to MYO18A protein, mediates a linkage with the F-actin cytoskeleton that provides the tensile force necessary for Golgi architecture and vesicle trafficking. Golgi dispersal, in response to DNA damage, depends on the GOLPH3-MYO18A-F-actin pathway and the DNA damage protein kinase (PK) that phosphorylates GOLPH3 on T143 and T148. Several vesicle trafficking routes depend on GOLPH3 function. Human GOLPH3 also localizes to mitochondria and regulates total mitochondrial mass through mitochondrial lipid biogenesis. GOLPH3 is required for anterograde vesicle trafficking from Golgi to plasma membrane. In addition this protein associates with Vps35 a subunit of the cargo-recognition complex of the retromer which regulates receptor recycling of several transmembrane receptors including receptor tyrosine kinases (RTKs). Thus GOLPH3 might function with Vps35 and the retromer to regulate receptor recycling of key surface signals and affect downstream mTOR signaling, a pathway that is also sensitive to mitochondrial dysfunction. GOLPH3 family proteins are also essential for normal glycosylation of glycoproteins at the Golgi, a process that has been associated with several biological processes that are relevant for cancer disease including cell migration and invasion, immune recognition and signal transduction. In this context, GOLPH3 regulates docking and localization of several Golgi-resident glycosyltransferases (GT).

Candidate Homo sapiens genes, from OCR of the figure and alias matching: MTOR, GOLPH3, MYO18A, VPS35, OGT
